Octanoyl-ACP (cpd11470) in ModelSEED biochemistry

formula C19H36N2O8PRS, charge -2, mass 483.0; SMILES *[NH2+][C@@H](COP(=O)([O-])OCC(C)(C)[C@@H](O)C(=O)NCCC(=O)NCCSC(=O)CCCCCCC)C(*)=O

Synonyms: O-(S-octanoylpantetheine-4'-phosphoryl)-L-serine residue; O-(S-octanoylpantetheine-4'-phosphoryl)-L-serine(1-) residue; Octanoyl-ACP (n-C8:0ACP); Octanoyl-ACPs; Octanoyl-[acp]; Octanoyl-[acyl-carrier protein]; an octanoyl-[acp]; octanoyl-[ACP]

KEGG C05752; MetaCyc Octanoyl-ACPs; ChEBI 78463; BiGG ocACP

Formed in:
- ATP + octanoate + ACP <=> PPi + AMP + Octanoyl-ACP (rxn08022, EC 6.2.1.20, 6.2.1.47)
- 6 NADPH + 6 H+ + 3 Malonyl-acyl-carrierprotein- + Acetyl-ACP <=> 3 H2O + 6 NADP + 3 CO2 + Octanoyl-ACP + 3 ACP (rxn09422)
- Octanoyl-ACP [inside] <=> Octanoyl-ACP [outside] (rxn13155)
- 2 NADPH + 2 H+ + 3-oxooctanoyl-acp <=> H2O + 2 NADP + Octanoyl-ACP (rxn46758)
- ACP + octanoyl-AMP <=> AMP + H+ + Octanoyl-ACP (rxn55766)
Consumed in:
- NAD + Octanoyl-ACP <=> NADH + H+ + (2E)-Octenoyl-[acp] (rxn05325, EC 1.3.1.9, 2.3.1.86)
- Octanoyl-ACP + Malonyl-acyl-carrierprotein- <=> CO2 + 3-oxodecanoyl-acp + ACP (rxn05343, EC 2.3.1.179, 2.3.1.180)
- NADP + Octanoyl-ACP <=> NADPH + H+ + (2E)-Octenoyl-[acp] (rxn05352, EC 1.3.1.10, 1.3.1.39)
- Octanoyl-ACP + Apoprotein <=> H+ + ACP + Protein N6-(octanoyl)lysine (rxn07580, EC 2.3.1.181)
- 2 S-Adenosyl-L-methionine + 2 S + Octanoyl-ACP <=> 2 L-Methionine + 2 5'-Deoxyadenosine + Lipoyl-ACP (rxn07582, EC 2.8.1.8)
- H2O + Octanoyl-ACP <=> H+ + octanoate + ACP (rxn08438, EC 3.1.2.-, 3.1.2.14)
- 2 NADPH + 2 H+ + Octanoyl-ACP + Malonyl-acyl-carrierprotein- <=> H2O + 2 NADP + CO2 + Decanoyl-ACP + ACP (rxn09442)
- 2 S-Adenosyl-L-methionine + Octanoyl-ACP <=> 2 L-Methionine + 2 5'-Deoxyadenosine + Lipoyl-ACP (rxn12336)
- S-Adenosyl-L-methionine + Octanoyl-ACP <=> H+ + 5-Methylthioadenosine + ACP + AI-1-2 (Vibrio fischeri) (rxn20813, EC 2.3.1.184)
- Octanoyl-ACP + Gcv-H <=> H+ + ACP + Octanoylated-Gcv-H (rxn23336, EC 2.3.1.181)
- H+ + Malonyl-CoA + Octanoyl-ACP <=> CoA + CO2 + 3-oxodecanoyl-acp (rxn25739, EC 2.3.1.41)
- Octanoyl-ACP + Lipoyl-Protein <=> ACP + Octanoylated-domains (rxn26482, EC 2.3.1.181)
- Octanoyl-ACP + General-Protein-Substrates + OCTANOYL-ACP <=> ACP + Protein-N-6-octanoyl-lysines (rxn27507, EC 2.3.1.181)
- S-Adenosyl-L-methionine + 2 S + Octanoyl-ACP <=> L-Methionine + H+ + 5'-Deoxyadenosine + Lipoyl-ACP (rxn31529)
- 2 S-Adenosyl-L-methionine + Octanoyl-ACP + 2 S-donor <=> 2 L-Methionine + 2 5'-Deoxyadenosine + Lipoyl-ACP (rxn39857)
- Octanoyl-ACP + BCCP-monomers <=> H+ + ACP + Octanoylated-domains (rxn43400, EC 2.3.1.181)
- Octanoyl-ACP + Gcv-H <=> H+ + ACP (rxn46633)
- CoA + Octanoyl-ACP <=> Octanoyl-CoA + ACP (rxn47880)
- Octanoyl-ACP + L-lysyl-[protein] <=> H+ + ACP + N(6)-octanoyl-L-lysyl-[protein] (rxn49158)
- 2 NADPH + 3 H+ + Octanoyl-ACP + Aminomalonyl-PCP <=> H2O + 2 NADP + CO2 + ACP + (2S)-2-aminodecanoyl-[L-seryl-carrier protein ClbE] (rxn57397)